Caption: Cross-talk of heme degradation pathway and cell metabolism. The heme degradation pathway is the only catalytic process that enables removal of toxic heme in cells and tissues. Heme is a part of hemoproteins and regulates its own synthesis. Generation of carbon monoxide (CO), biliverdin/bilirubin (BV/BR), and iron influences several cellular processes, including glucose lipid and nucleotide metabolism.
Paper: Heme Oxygenase-1: A Metabolic Nike. Barbara Wegiel, et al. Antioxid Redox Signal. 2014 Apr 10;20(11):1709-1722. PMC3961788, F2
Pathway figure: Heme Oxygenase-1: A Metabolic Nike
